MT-CYB: pathway-derived functional interactions
Reactome functional interaction network. Organism: Homo sapiens.

- MT-CYB acts on [catalysis, same complex, shared input] CYC1, UQCRC1, UQCRC2, UQCRH.
- MT-CYB acts on [catalysis] CYCS.
- MT-CYB is acted on by [activation] BCS1L, LETM1, TTC19.
- MT-CYB is functionally linked, without direction, to [same complex, shared input] UQCC3, UQCR10, UQCR11, UQCRB, UQCRFS1, UQCRQ.
- MT-CYB is functionally linked, without direction, to [same complex] UQCC1, UQCC2, UQCC5, UQCC6.